Organism: Homo sapiens

Regulation collected from pathway and interaction resources:
EIF2AK3 (Eukaryotic translation initiation factor 2-alpha kinase 3) inhibits (majority of sources) or activates [this gene product] [CA1, Cui2007, HINT, HPRD, HPRD-phos, KEGG, KEGG-MEDICUS, PhosphoPoint, PhosphoSite, REACH, RLIMS-P, Reactome, SIGNOR, Sparser, Wang, iPTMnet, phosphoELM; PMID 9930704, 10542257, 11555640, 16288713, 16720581, 1677563, 8099443, 9819435, 10504407, 11337501, 16179258, 3352609, 14638860, 14967143, 17325203, 17998059, 17998206, 18694499, 18708753, 18840095, 19007793, 19220912, 19583950, 20040105, 20408811, 21029301, 21266256, 21809331, 21844328, 21901118, 21981022, 22169477, 23293645, 23314846, 23339444, 23356742, 23935851, 24159375, 24316205, 24705207, 24706853, 24904562, 24958502, 25387057, 25393282, 25429617, 25541374, 25579745, 25660019, 25937070, 26363458, 26487695, 26622781, 27009865, 27638465, 28781602, 29095946, 29163417, 29199180, 29396442, 29491431, 29803741, 30070006, 30081573, 30145643, 30414263, 30808679, 31002860, 31211507, 31669485, 31709855, 31717493, 31739582, 31790507, 31822584, 32297215, 32402517, 32423023, 32455578, 32670231, 33390989, 33615575, 33879865, 34315882, 34643429, 31226023]
EIF2AK2 (Interferon-induced, double-stranded RNA-activated protein kinase) inhibits (majority of sources) or activates [this gene product] [BioGRID, Cui2007, HINT, HPRD, HPRD-phos, IntAct, KEGG-MEDICUS, Lit-BM-17, Macrophage, PhosphoNetworks, PhosphoPoint, PhosphoSite, REACH, RLIMS-P, SIGNOR, SPIKE, Sparser, Wang, iPTMnet, phosphoELM; PMID 11452027, 21368187, 24335187, 11985496, 12882984, 15229216, 16179258, 16288713, 18971339, 19364808, 9431994, 10542257, 1677563, 9819435, 8099444, 10504407, 11337501, 2116318, 3352609, 8099443, 9930704, 17290288, 2912723, 8096514, 9335428, 16289913, 12367520, 12737801, 16179259, 18096616, 19043413, 19259124, 19583950, 20040105, 20685959, 21377708, 21418572, 21738672, 21899699, 22174864, 23056444, 23259068, 23399035, 23706307, 24178712, 24706853, 24909749, 25521494, 28167698, 28623239, 28670265, 28781602, 28919326, 30909383, 31626661, 31838023, 32455578, 32537501, 33236446, 33911136, 34315882, 8626809, 31226023, 15550948, 11432733]
MARK2 (Serine/threonine-protein kinase MARK2) activates [this gene product] [PhosphoSite, Sparser, Wang; PMID 11432733, 12483527, 14676213, 15060162, 15314157, 15684421, 16179258, 16179259, 16952278, 16987104, 17522227, 17553788, 18562315, 19109397, 20385091, 21151176, 21577201, 24092754, 24920670, 24942733, 25020061, 25589675, 25660019, 25759478, 25843719, 26100016, 27259258, 27375025, 28683312, 32054729, 32205445, 33400734, 34244887, 34426706, 34615996, 7622470, 7641700, 9930704, 33705388]
EIF2AK4 (eIF-2-alpha kinase GCN2) inhibits (majority of sources) or activates [this gene product] [Cui2007, KEGG, PhosphoPoint, PhosphoSite, REACH, RLIMS-P, SIGNOR, SPIKE, Sparser, iPTMnet; PMID 10504407, 10542257, 11337501, 16179258, 1677563, 3352609, 8099443, 9819435, 9930704, 17940089, 19583950, 20454906, 21919885, 22355110, 22593757, 24706853, 25079372, 27613409, 28671615, 28781602, 29281830, 30070006, 30196486, 30804176, 31211507, 31937829, 32455578, 32513922, 33764298, 34153074, 34315882, 8181058, 15355306, 15550948]
EIF2AK1 (Eukaryotic translation initiation factor 2-alpha kinase 1) inhibits (majority of sources) or activates [this gene product] [Cui2007, HPRD, HPRD-phos, PhosphoNetworks, PhosphoPoint, PhosphoSite, REACH, SIGNOR, SPIKE, Sparser, Wang, iPTMnet, phosphoELM; PMID 10542257, 1677563, 9819435, 10504407, 11337501, 16179258, 16288713, 2116318, 3352609, 8099443, 9930704, 10563826, 11041858, 19583950, 24706853, 28670265, 28781602, 31838023, 32455578, 32984844, 34315882, 24714526, 15550948]
PRKCD (Protein kinase C delta type) acts on [this gene product] [HPRD, HPRD-phos, PhosphoPoint, PhosphoSite, SIGNOR, iPTMnet, phosphoELM; PMID 10542257, 1677563, 9819435, 11555640, 10504407, 11337501, 16179258, 3352609, 8099443, 9930704]
EIF2B4 (Translation initiation factor eIF2B subunit delta) activates [this gene product] [HINT, HPRD, SIGNOR; PMID 31048491, 31048492, 33220178, 34876589, 16288713, 8887689, 15054402]
EIF2B1 (Translation initiation factor eIF2B subunit alpha) activates (majority of sources) or inhibits [this gene product] [Cui2007, HINT, HPRD, SIGNOR, Wang; PMID 31048491, 31048492, 33220178, 9446619, 8887689, 15054402]
PPP1CC (Serine/threonine-protein phosphatase PP1-gamma catalytic subunit) activates (majority of sources) or inhibits [this gene product] [DEPOD, KEGG-MEDICUS, SIGNOR, SPIKE; PMID 12941928, 21622569, 9023344, 9694816, 27629041, 17145710]
PPP1R15A (Protein phosphatase 1 regulatory subunit 15A) acts on [this gene product] [BioGRID, HINT, HPRD, REACH; PMID 12556489, 26095357, 26100893, 29109149, 34625748, 28188847]
EIF2B2 (Translation initiation factor eIF2B subunit beta) activates [this gene product] [HINT, HPRD, SIGNOR; PMID 31048491, 31048492, 34876589, 8887689, 15054402]
EIF2B5 (Translation initiation factor eIF2B subunit epsilon) activates [this gene product] [HINT, SIGNOR, Wang; PMID 31048491, 31048492, 34876589, 15054402]
PPP1CA (Serine/threonine-protein phosphatase PP1-alpha catalytic subunit) inhibits [this gene product] [DEPOD, KEGG-MEDICUS; PMID 12941928, 21622569, 9023344, 9694816]
PPP1CB (Serine/threonine-protein phosphatase PP1-beta catalytic subunit) inhibits [this gene product] [DEPOD, KEGG-MEDICUS; PMID 12941928, 21622569, 9023344, 9694816]
PROKR1 (Prokineticin receptor 1) inhibits [this gene product] [CA1, Cui2007, Wang; PMID 10866685, 11555640, 3479429, 7890757]
THAP12 (52 kDa repressor of the inhibitor of the protein kinase) acts on [this gene product] [HPRD, HPRD-phos, PhosphoSite, SIGNOR, phosphoELM; PMID 10542257, 1677563, 9819435, 11555640]
EIF2B3 (Translation initiation factor eIF2B subunit gamma) activates [this gene product] [HINT, HPRD, SIGNOR; PMID 31048492, 16288713, 15054402]
CASP3 (Caspase-3) activates [this gene product] [HINT, HPRD, Wang; PMID 10432301, 10734073]
BZW2 (eIF5-mimic protein 1) activates [this gene product] [SIGNOR; PMID 31643092]
CELF1 (CUGBP Elav-like family member 1) activates [this gene product] [SIGNOR; PMID 16931514]
DYRK1A (Dual specificity tyrosine-phosphorylation-regulated kinase 1A) inhibits [this gene product] [CA1, Cui2007, Wang; PMID 11311121]
EIF1AX (Eukaryotic translation initiation factor 1A, X-chromosomal) activates [this gene product] [HPRD, Wang; PMID 12514125]
EIF5 (Eukaryotic translation initiation factor 5) activates (majority of sources) or inhibits [this gene product] [CA1, Cui2007, Wang; PMID 9395514]
MELK (Maternal embryonic leucine zipper kinase) acts on [this gene product] [HPRD, PhosphoPoint; PMID 16216881]
NPY4R (Neuropeptide Y receptor type 4) activates [this gene product] [REACH, Wang; PMID 28188847]
NRF1 (Nuclear respiratory factor 1) activates [this gene product] [SPIKE; PMID 16230352]
SYVN1 (E3 ubiquitin-protein ligase synoviolin) inhibits [this gene product] [SIGNOR; PMID 29233968]
THAP12 acts on [this gene product] [iPTMnet; PMID 9819435]
Signalling regulators without a cited paper, each activates [this gene product]: BMPR1A, CREBBP, EIF1, EP300, MAX, MYC, PTK2B [Wang]; TTK [PhosphoNetworks, Wang]; WARS1 [KEGG]
Signalling regulators without a cited paper, each inhibits [this gene product]: GSK3B [Cui2007, Wang]
Signalling regulators without a cited paper, each acts on [this gene product]: MAPK1, MAPK14, RPS6KA3 [HPRD, PhosphoSite, iPTMnet, phosphoELM]; Q75MR0 [iPTMnet]
ESR1 (Estrogen receptor) regulates transcription of [this gene product] [HTRIdb; PMID 18414489]
NR1I2 (Nuclear receptor subfamily 1 group I member 2) induces transcription of [this gene product] [HTRI, HTRIdb, DoRothEA confidence D; PMID 19129222]
NRF1 (Nuclear respiratory factor 1) induces transcription of [this gene product] [ENCODE-proximal, ExTRI, NTNU.Curated; PMID 24250222]
hsa-miR-30b-5p targets the mRNA of [this gene product] [miRTarBase; PMID 26898246]
hsa-miR-30c targets the mRNA of [this gene product] [miRTarBase; PMID 26898246]
Phosphorylation at Ser49 by EIF2AK1 [HPRD, KEA, PhosphoNetworks, PhosphoSite, SIGNOR, phosphoELM; PMID 16288713, 2116318, 3352609, 10563826]; EIF2AK2 [HPRD, KEA, PhosphoNetworks, PhosphoSite, phosphoELM; PMID 16288713, 2116318, 3352609]; EIF2AK3 [HPRD, PhosphoSite, Sparser, phosphoELM; PMID 24316205]
Phosphorylation at Ser52 by EIF2AK3 [HPRD, KEA, PhosphoSite, REACH, RLIMS-P, Reactome, SIGNOR, Sparser, phosphoELM; PMID 10542257, 1677563, 8099443, 9819435, 10504407, 11337501, 16179258, 3352609, 9930704, 14638860, 14967143, 17325203, 17998059, 17998206, 18694499, 18708753, 18840095, 19007793, 19220912, 19583950, 20040105, 20408811, 21029301, 21266256, 21809331, 21844328, 21901118, 21981022, 22169477, 23293645, 23314846, 23339444, 23356742, 23935851, 24159375, 24705207, 24706853, 24904562, 24958502, 25387057, 25393282, 25429617, 25541374, 25579745, 25660019, 25937070, 26363458, 26487695, 26622781, 27009865, 27638465, 28781602, 29095946, 29163417, 29199180, 29396442, 29491431, 29803741, 30070006, 30081573, 30145643, 30414263, 30808679, 31002860, 31211507, 31669485, 31709855, 31717493, 31739582, 31790507, 31822584, 32297215, 32402517, 32423023, 32455578, 32670231, 33390989, 33615575, 33879865, 34315882, 34643429]; EIF2AK2 [HPRD, KEA, PhosphoNetworks, PhosphoSite, REACH, RLIMS-P, SIGNOR, Sparser, phosphoELM; PMID 10542257, 16179258, 1677563, 9819435, 10504407, 11337501, 3352609, 8099443, 9930704, 12367520, 12737801, 16179259, 18096616, 19043413, 19259124, 19583950, 20040105, 20685959, 21368187, 21377708, 21418572, 21738672, 21899699, 22174864, 23056444, 23259068, 23399035, 23706307, 24178712, 24706853, 24909749, 25521494, 28167698, 28623239, 28670265, 28781602, 28919326, 30909383, 31626661, 31838023, 32455578, 32537501, 33236446, 33911136, 34315882, 8626809, 11432733]; EIF2AK4 [KEA, REACH, RLIMS-P, SIGNOR, Sparser; PMID 10504407, 10542257, 11337501, 16179258, 1677563, 3352609, 8099443, 9819435, 9930704, 17940089, 19583950, 20454906, 21919885, 22355110, 22593757, 24706853, 25079372, 27613409, 28671615, 28781602, 29281830, 30070006, 30196486, 30804176, 31211507, 31937829, 32455578, 32513922, 33764298, 34153074, 34315882, 8181058]; EIF2AK1 [HPRD, KEA, PhosphoNetworks, PhosphoSite, REACH, SIGNOR, Sparser, phosphoELM; PMID 10542257, 1677563, 9819435, 10504407, 11337501, 16179258, 3352609, 8099443, 9930704, 11041858, 19583950, 24706853, 28670265, 28781602, 31838023, 32455578, 32984844, 34315882]; PRKCD [HPRD, KEA, PhosphoSite, SIGNOR, phosphoELM; PMID 10542257, 1677563, 9819435, 10504407, 11337501, 16179258, 3352609, 8099443, 9930704]; THAP12 [HPRD, KEA, PhosphoSite, SIGNOR, phosphoELM; PMID 10542257, 1677563, 9819435]; MARK2 [PhosphoSite, Sparser; PMID 33705388]; MAPK14 [HPRD, PhosphoSite, phosphoELM]; MAPK1 [HPRD, PhosphoSite, phosphoELM]; RPS6KA3 [HPRD, PhosphoSite, phosphoELM]
Binding partners, no direction known: DDX3X [HINT, IntAct; PMID 18596238, 22323517]; EIF2S2 [BioGRID, HINT, HPRD, IntAct, Lit-BM-17, Wang; PMID 11041858, 16288713, 16932749, 33961781, 37802027, 26186194]; EIF2S3 [Cui2007, HINT, IntAct, Wang; PMID 16288713, 31048491, 31048492, 32680882, 32883864, 33220178, 33289941, 33961781, 34876589, 35271311, 35489072, 37802027, 38287194, 38547060]; MTG1 [Cui2007, Wang]; PRKCA [HINT, SPIKE; PMID 17290288, 21368187]; PRMT7 [HINT, HuRI, IntAct; PMID 30699057, 33961781, 32296183]; RPS14 [HINT, Wang; PMID 32680882, 32883864, 33289941, 35489072, 37802027, 38287194]; RPS28 [HINT, Wang; PMID 35489072]; RPS3A [HINT, Wang; PMID 37802027]; RPS5 [HINT, Wang; PMID 32680882, 32883864, 33289941, 35489072, 37802027, 38287194]; SFN [HPRD, Lit-BM-17; PMID 17361185]

Intercellular roles and location: intracellular
SIGNOR pathways: COVID-19 Causal Network; Initiation of Translation; SARS-CoV ER STRESS; SARS-CoV STRESS GRANULES
NetPath pathways: Brain-derived neurotrophic factor (BDNF); Ghrelin; Interleukin-1 (IL-1); Tumor necrosis factor (TNF) alpha

Target: EIF2S1
Identifier: P05198
Protein name: Eukaryotic translation initiation factor 2 subunit 1